# hsa-miR-4493

Organism: Homo sapiens
Source: miRTarBase
Content: experimentally tested microRNA to target interactions; genes are those of the organism named

Weak evidence from HITS-CLIP, PMID 19536157 (3):
PLCE1, HLA-E, C1D

Weak evidence from HITS-CLIP, PMID 23313552 (5):
AIFM2, CARD8, DBR1, PIAS2, ZFP36

Weak evidence from HITS-CLIP, PMID 23824327 (18):
- AKAP5 (A-kinase anchoring protein 5)
- CDKL1 (cyclin dependent kinase like 1)
- CYP51A1 (cytochrome P450 family 51 subfamily A member 1)
- IRAK3 (interleukin 1 receptor associated kinase 3)
- MED16 (mediator complex subunit 16)
- NETO2 (neuropilin and tolloid like 2)
- NICN1 (nicolin 1, tubulin polyglutamylase complex subunit)
- NMNAT1 (nicotinamide nucleotide adenylyltransferase 1)
- OR7D2 (olfactory receptor family 7 subfamily D member 2)
- R3HDM2 (R3H domain containing 2)
- S1PR2 (sphingosine-1-phosphate receptor 2)
- SLC16A13 (solute carrier family 16 member 13)
- SRP19 (signal recognition particle 19)
- SS18 (SS18 subunit of BAF chromatin remodeling complex)
- SSTR3 (somatostatin receptor 3)
- TMEM192 (transmembrane protein 192)
- TMEM236 (transmembrane protein 236)
- ZNF708 (zinc finger protein 708)

Weak evidence from HITS-CLIP, PMID 27418678 (1):
- ZC3H12D (zinc finger CCCH-type containing 12D)

Weak evidence from PAR-CLIP, PMID 20371350 (8):
- CENPQ (centromere protein Q)
- DNAAF2 (dynein axonemal assembly factor 2)
- ITGB1 (integrin subunit beta 1)
- MRPL49 (mitochondrial ribosomal protein L49)
- CTDSP1 (CTD small phosphatase 1)
- SP1 (Sp1 transcription factor)
- ASB1 (ankyrin repeat and SOCS box containing 1)
- CDT1 (chromatin licensing and DNA replication factor 1)

Weak evidence from PAR-CLIP, PMID 21572407 (4):
- NR6A1 (nuclear receptor subfamily 6 group A member 1)
- CANX (calnexin)
- SATB2 (SATB homeobox 2)
- OTUD3 (OTU deubiquitinase 3)

Weak evidence from PAR-CLIP, PMID 22012620 (1):
HADHB

Weak evidence from PAR-CLIP, PMID 22100165 (3):
- HAX1 (HCLS1 associated protein X-1)
- HDX (highly divergent homeobox)
- TMCC3 (transmembrane and coiled-coil domain family 3)

Weak evidence from PAR-CLIP, PMID 22291592 (2):
FBXO41 NKX2-5

Weak evidence from PAR-CLIP, PMID 23446348 (3):
- WEE1 (WEE1 G2 checkpoint kinase)
- ADAMTS4 (ADAM metallopeptidase with thrombospondin type 1 motif 4)
- AEN (apoptosis enhancing nuclease)

Weak evidence from PAR-CLIP, PMID 23592263 (12):
ADISSP BZW1 CD81 MAPKBP1 NRARP OTUB1 PMP22 RPS14 SDC4 UBN2 WNK2 ZNF74

Weak evidence from PAR-CLIP, PMID 26701625 (15):
GTF2F1, ARHGDIA, MAPK8IP3, CAPN1, NACC1, GLG1, LYPLA2, TOB2, TMEM127, ZBTB37, SBK1, SZRD1, VAV2, NPTXR, PHOSPHO1

Weak evidence from PAR-CLIP, PMID 27292025 (2):
- UQCR11 (ubiquinol-cytochrome c reductase, complex III subunit XI)
- H2AX (H2A.X variant histone)
